A KEGG ortholog group

## Functional classification
* KEGG Orthology (KO) > Brite Hierarchies > Protein families: genetic information processing > Membrane trafficking
* Membrane trafficking > Endoplasmic reticulum (ER) - Golgi transport > Forward pathways > p24 family proteins

The ortholog described above: p24 family protein gamma-5
KEGG ortholog K20351
Symbol: TMED6

## Genes in model organisms
* Homo sapiens (human): TMED6
* Mus musculus (house mouse): Tmed6
* Drosophila melanogaster (fruit fly): loj
* Rattus norvegicus (rat): Tmed6
* Danio rerio (zebrafish): tmed6

## Cross-references
* TC: 9.B.188

## References
* Wang X et al. Transmembrane emp24 protein transport domain 6 is selectively expressed in pancreatic islets and implicated in insulin secretion and diabetes. Pancreas 41:10-4 (2012) PMID:22129529
